Curated chemical-gene interactions, Comparative Toxicogenomics Database
Organism: Rattus norvegicus

The compound results in increased cleavage of protein:
- Vamp2, Vamp3 (PMID 17666428)

The compound results in increased cleavage of protein modified form:
- Vamp2 (PMID 27032463)

Interactions in context:
- asolectin promotes the reaction [the compound results in increased cleavage of VAMP2 protein modified form] (PMID 27032463)
- the compound results in increased cleavage of and results in increased degradation of VAMP2 protein (PMID 26615023)
- trimethyloxamine promotes the reaction [the compound results in increased cleavage of VAMP2 protein modified form] (PMID 27032463)

Effects on cell and tissue processes:
- the compound results in decreased spontaneous synaptic transmission, in Cerebellum, Neurons (PMID 26615023)

Compound: rimabotulinumtoxinB (MeSH C096323)
